Starch and sucrose metabolism in Homo sapiens
Subsystem of Recon3D, a genome-scale metabolic model of Homo sapiens, version 3.01. It holds 48 reactions and 31 genes.

1. Alpha-Amylase, Extracellular (Strch1 -> Strch2), EC 3.2.1.1
   8 H2O + Starch, Structure 1 (1,6-{7[1,4-Glc], 4[1,4-Glc]}) -> 8 D-Glucose + Starch, Structure 2 (1,6-{2[1,4-Glc], [1,4-Glc]})  (extracellular space)
   Genes: SLC3A2 or AMY2B or AMY1C or AMY1A or AMY1B or (SLC3A1 and SLC7A9) or AMY1A or AMY2A

2. Alpha-Amylase, EC 3.2.1.1
   H2O + Maltotetraose <-> D-Glucose + Maltotriose  (extracellular space)
   Genes: AMY2B or LYZL1 or AMY1A or AMY1B or AMY1C or AMY2A or AMY1A or AMY1B or AMY1C or AMY2A
   Evidence: PMID 385176, 8528071, 890964

3. Alpha-Amylase, EC 3.2.1.1
   H2O + Maltopentaose <-> D-Glucose + Maltotetraose  (extracellular space)
   Genes: AMY1A or AMY1B or AMY1C or AMY2A or AMY1A or AMY1B or AMY1C or AMY2A or AMY2B or LYZL1
   Evidence: PMID 385176, 8528071, 890964

4. Alpha-Amylase, EC 3.2.1.1
   H2O + Maltohexaose <-> D-Glucose + Maltopentaose  (extracellular space)
   Genes: AMY1A or AMY1B or AMY1C or AMY2A or AMY1A or AMY1B or AMY1C or AMY2A or AMY2B or LYZL1
   Evidence: PMID 385176, 8528071, 890964

5. Alpha-Amylase, EC 3.2.1.1
   H2O + Maltoheptaose <-> D-Glucose + Maltohexaose  (extracellular space)
   Genes: AMY1A or AMY1B or AMY1C or AMY2A or AMY1A or AMY1B or AMY1C or AMY2A or AMY2B or LYZL1
   Evidence: PMID 385176, 8528071, 890964

6. Alpha-Amylase, EC 3.2.1.1
   H2O + Maltodecaose <-> D-Glucose + Maltononaose  (extracellular space)
   Genes: AMY1A or AMY1B or AMY1C or AMY2A or AMY1A or AMY1B or AMY1C or AMY2A or AMY2B or LYZL1
   Evidence: PMID 8528071, 890964

7. Alpha-Amylase, EC 3.2.1.1
   2 H2O + Maltononaose -> 2 D-Glucose + Maltoheptaose  (extracellular space)
   Genes: LYZL1 or AMY1B or AMY1C or AMY1A or AMY2B or AMY2A

8. Alpha-Amylase, EC 3.2.1.1
   H2O + Maltoheptaose -> D-Glucose + Maltohexaose  (extracellular space)
   Genes: LYZL1 or AMY1B or AMY1C or AMY1A or AMY2B or AMY2A

9. Alpha-Amylase, EC 3.2.1.1
   H2O + Maltohexaose -> D-Glucose + Maltopentaose  (extracellular space)
   Genes: LYZL1 or AMY1B or AMY1C or AMY1A or AMY2B or AMY2A

10. Alpha-Amylase, EC 3.2.1.1
   H2O + Maltopentaose -> D-Glucose + Maltotetraose  (extracellular space)
   Genes: LYZL1 or AMY1B or AMY1C or AMY1A or AMY2B or AMY2A

11. Alpha-Amylase, EC 3.2.1.1
   H2O + Maltotetraose -> D-Glucose + Maltotriose  (extracellular space)
   Genes: LYZL1 or AMY1B or AMY1C or AMY1A or AMY2B or AMY2A

12. Maltodextrin Glucosidase (Maltotriose), Extracellular, EC 3.2.1.20
   H2O + Maltotriose -> D-Glucose + Maltose  (extracellular space)
   Genes: MGAM
   Evidence: PMID 3143729

13. Alpha-Glucosidase, Extracellular, EC 3.2.1.20
   H2O + Maltose -> 2 D-Glucose  (extracellular space)
   Genes: MGAM
   Evidence: PMID 3143729

14. Oligo-1, 6-Glucosidase (Strch2 ->Strch3), Extracellular, EC 3.2.1.10
   H2O + Starch, Structure 2 (1,6-{2[1,4-Glc], [1,4-Glc]}) -> D-Glucose + Maltose  (extracellular space)
   Genes: SI

15. Alpha-Amylase, Extracellular (Glygn2 -> Glygn4), EC 3.2.1.1
   8 H2O + Glycogen, Structure 2 (Glycogenin-1,6-{7[1,4-Glc], 4[1,4-Glc]}) -> 8 D-Glucose + Glycogen, Structure 4 (Glycogenin-1,6-{2[1,4-Glc], [1,4-Glc]})  (extracellular space)
   Genes: SLC3A2 or AMY2B or AMY1C or AMY1A or AMY1B or (SLC3A1 and SLC7A9) or AMY1A or AMY2A

16. Oligo-1, 6-Glucosidase (Glygn4 -> Glygn5), Extracellular, EC 3.2.1.10
   H2O + Glycogen, Structure 4 (Glycogenin-1,6-{2[1,4-Glc], [1,4-Glc]}) -> D-Glucose + Glycogen, Structure 5 (Glycogenin-2[1,4-Glc])  (extracellular space)
   Genes: SI

17. Glucoamylase, Extracellular (Glygn5 -> Malt), EC 3.2.1.3
   H2O + Glycogen, Structure 5 (Glycogenin-2[1,4-Glc]) -> Tyr-194 Of Apo-Glycogenin Protein (Primer For Glycogen Synthesis) + Maltose  (extracellular space)
   Genes: MGAM
   Evidence: PMID 3143729

18. Maltodextrin Glucosidase (Maltotriose), Lysosomal, EC 3.2.1.20
   H2O + Maltotriose -> D-Glucose + Maltose  (lysosome)
   Genes: GAA
   Evidence: PMID 3049072

19. Alpha-Glucosidase, Lysosomal, EC 3.2.1.20
   H2O + Maltose -> 2 D-Glucose  (lysosome)
   Genes: GAA
   Evidence: PMID 3049072

20. Alpha, Alpha-Trehalase, EC 3.2.1.28
   H2O + Trehalose -> 2 D-Glucose  (cytosol)
   Genes: PGGHG or TREH

21. Alpha, Alpha-Trehalase, EC 3.2.1.28
   H2O + Trehalose -> 2 D-Glucose  (extracellular space)
   Genes: TREH
   Evidence: PMID 12065209, 9427547

22. UDPglucose 6-Dehydrogenase, EC 1.1.1.22
   H2O + 2 NAD+ + Uridine-5'-Diphosphate-Glucose -> 3 H+ + 2 NADH + Uridine-5'-Diphosphate-Glucuronate  (cytosol)
   Genes: UGDH
   Evidence: PMID 9296457, 9737970

23. UDPglucose Pyrophosphohydrolase, EC 3.6.1.9
   H2O + Uridine-5'-Diphosphate-Glucose -> 2 H+ + D-Glucose 1-Phosphate + Uridine-5'-Monophosphate  (cytosol)
   Genes: ENPP1 or ENPP3 or ENPP2

24. 3-Phospho-D-Glyceroyl-Phosphate:Alpha-D-Glucose-1-Phosphate 6-Phosphotransferase, EC 2.7.1.106
   D-Glucose 1-Phosphate + 3-Phospho-D-Glyceroyl Phosphate -> 3-Phospho-D-Glycerate + D-Glucose 1,6-Bisphosphate  (cytosol)
   Genes: PGM2L1

25. UDPglucose Pyrophosphohydrolase, EC 3.6.1.45
   H2O + Uridine-5'-Diphosphate-Glucose -> 2 H+ + Uridine-5'-Monophosphate + D-Glucose 1-Phosphate  (extracellular space)
   Genes: ENPP3 or ENPP1
   Evidence: PMID 11579996, 11946484, 12429023, 12846830, 1315502, 2822037, 2848456, 3001038, 4403504, 7532398, 7860751, 8001561

26. Alpha-Amylase, EC 3.2.1.1
   H2O + Maltoheptaose <-> D-Fructose + Maltohexaose  (cytosol)
   Evidence: PMID 385176, 8528071, 890964

27. Alpha-Amylase, EC 3.2.1.1
   H2O + Maltotetraose <-> D-Fructose + Maltotriose  (cytosol)
   Evidence: PMID 385176, 8528071, 890964

28. Alpha-Amylase, EC 3.2.1.1
   H2O + Maltopentaose <-> D-Fructose + Maltotetraose  (cytosol)
   Evidence: PMID 385176, 8528071, 890964

29. Alpha-Amylase, EC 3.2.1.1
   H2O + Maltohexaose <-> D-Fructose + Maltopentaose  (cytosol)
   Evidence: PMID 385176, 8528071, 890964

30. Alpha-Amylase, EC 3.2.1.1
   H2O + Maltodecaose <-> D-Fructose + Maltononaose  (cytosol)
   Evidence: PMID 8528071, 890964

31. Alpha-Amylase, EC 3.2.1.1
   2 H2O + Maltononaose -> 2 D-Fructose + Maltoheptaose  (cytosol)
   Genes: LYZL1 or AMY1B or AMY1C or AMY1A or AMY2B or AMY2A

32. Alpha-Amylase, EC 3.2.1.1
   H2O + Maltoheptaose -> D-Fructose + Maltohexaose  (cytosol)
   Genes: LYZL1 or AMY1B or AMY1C or AMY1A or AMY2B or AMY2A

33. Alpha-Amylase, EC 3.2.1.1
   H2O + Maltohexaose -> D-Fructose + Maltopentaose  (cytosol)
   Genes: LYZL1 or AMY1B or AMY1C or AMY1A or AMY2B or AMY2A

34. Alpha-Amylase, EC 3.2.1.1
   H2O + Maltopentaose -> D-Fructose + Maltotetraose  (cytosol)
   Genes: LYZL1 or AMY1B or AMY1C or AMY1A or AMY2B or AMY2A

35. Alpha-Amylase, EC 3.2.1.1
   H2O + Maltotetraose -> D-Fructose + Maltotriose  (cytosol)
   Genes: LYZL1 or AMY1B or AMY1C or AMY1A or AMY2B or AMY2A

36. Maltodextrin Glucosidase (Maltotriose), EC 3.2.1.20
   H2O + Maltotriose -> D-Glucose + Maltose  (cytosol)
   Genes: GANC
   Evidence: PMID 12370436

37. Alpha-Glucosidase, EC 3.2.1.20
   H2O + Maltose -> 2 D-Glucose  (cytosol)
   Genes: MGAM or GAA or GANC
   Evidence: PMID 12370436, 7018580

38. Alpha-Amylase, EC 3.2.1.1
   H2O + Maltose -> 2 D-Fructose  (cytosol)
   Genes: LYZL1 or AMY1B or AMY1C or AMY1A or AMY2B or AMY2A

39. Alpha-Amylase, EC 3.2.1.1
   H2O + Maltotriose -> D-Fructose + Maltose  (cytosol)
   Genes: LYZL1 or AMY1B or AMY1C or AMY1A or AMY2B or AMY2A

40. Glycogen (Starch) Synthase, EC 2.4.1.11
   Uridine-5'-Diphosphate-Glucose -> Uridine Diphosphate + Glycogen  (cytosol)
   Genes: GYS1 or GYS2 or PPP1R3B or PPP1R3C

41. Glycogenin Self-Glucosylation
   Tyr-194 Of Apo-Glycogenin Protein (Primer For Glycogen Synthesis) + 8 Uridine-5'-Diphosphate-Glucose -> 8 H+ + 8 Uridine Diphosphate + Primed Glycogenin (Glycogenin-8[1,4-Glc])  (cytosol)
   Genes: (GYG2 and GYS2) or (GYS2 and GYG1) or (GYS1 and GYG1) or (GYG2 and GYS1)
   Evidence: PMID 15238248, 8602861, 9857012

42. Glycogen Synthase (Ggn -> Glygn1), EC 2.4.1.11
   3 Uridine-5'-Diphosphate-Glucose + Primed Glycogenin (Glycogenin-8[1,4-Glc]) -> 3 H+ + 3 Uridine Diphosphate + Glycogen, Structure 1 (Glycogenin-11[1,4-Glc])  (cytosol)
   Genes: (GYG2 and GYS1) or (GYS2 and GYG1) or (GYS1 and GYG1) or (GYG2 and GYS2)
   Evidence: PMID 15238248

43. 1, 4-Alpha-Glucan Branching Enzyme (Glygn1 -> Glygn2), EC 2.4.1.18
   Glycogen, Structure 1 (Glycogenin-11[1,4-Glc]) -> Glycogen, Structure 2 (Glycogenin-1,6-{7[1,4-Glc], 4[1,4-Glc]})  (cytosol)
   Genes: GBE1
   Evidence: PMID 8463281

44. Glycogen Phosphorylase (Glygn2 -> Dxtrn), EC 2.4.1.1
   3 Orthophosphate + Glycogen, Structure 2 (Glycogenin-1,6-{7[1,4-Glc], 4[1,4-Glc]}) -> 3 D-Glucose 1-Phosphate + Phosphorylase-Limit Dextrin (Glycogenin-1,6{4[1,4-Glc], 4[1,4-Glc]})  (cytosol)
   Genes: PYGB or PYGM or PYGL
   Evidence: PMID 3346228

45. Glycogen Debranching Enzyme, EC 3.2.1.33
   H2O + Phosphorylase-Limit Dextrin (Glycogenin-1,6{4[1,4-Glc], 4[1,4-Glc]}) -> D-Glucose + Glycogen, Structure 3 (Glycogenin-7[1,4-Glc])  (cytosol)
   Genes: AGL or AGL or AGL or AGL or AGL or AGL
   Evidence: PMID 1374391
   Note: lumped reaction, combination of 4-alpha-D-glucanotransferase (2.4.1.25) and amylo-alpha-1,6-glucosidase (3.2.1.33) NCD

46. Glycogen Phosphorylase (Amyls -> Glc-D), EC 2.4.1.1
   7 H2O + Glycogen, Structure 3 (Glycogenin-7[1,4-Glc]) -> 7 D-Glucose + Tyr-194 Of Apo-Glycogenin Protein (Primer For Glycogen Synthesis)  (cytosol)
   Genes: PYGB or PYGL or PYGM
   Evidence: PMID 3346228

47. Glycogen Phosphorylase, EC 2.4.1.1
   7 Orthophosphate + Glycogen, Structure 3 (Glycogenin-7[1,4-Glc]) -> 7 D-Glucose 1-Phosphate + Primed Glycogenin (Glycogenin-8[1,4-Glc])  (cytosol)
   Genes: PYGL
   Evidence: PMID 12133002, 4475632, 5810070

48. Glycogenin Glucosyltransferase, EC 2.4.1.186
   8 Uridine-5'-Diphosphate-Glucose + Primed Glycogenin (Glycogenin-8[1,4-Glc]) -> 8 Uridine Diphosphate + Glycogenin-G8  (cytosol)
   Genes: GYG2 or GYG1
   Evidence: PMID 12133002, 4475632, 5810070

Genes: SLC3A2, AMY2B, AMY1C, AMY1A, AMY1B, SLC3A1, SLC7A9, AMY2A, MGAM, GYG2, GYS2, GYG1, GYS1, GBE1, AGL, PYGB, PYGM, PYGL, GAA, GANC, SI, PGGHG, TREH, UGDH, ENPP1, ENPP3, ENPP2, LYZL1, PGM2L1, PPP1R3B, PPP1R3C